Elements, Radioactive
Mus musculus, Comparative Toxicogenomics Database, MeSH D004603

Elements, Radioactive results in increased activity of protein:
- Casp3 (PMID 36716864)

Interactions in context:
- withaferin A inhibits the reaction [Elements, Radioactive results in increased activity of CASP3 protein] (PMID 36716864)

Effects on cell and tissue processes:
- Elements, Radioactive results in increased apoptotic process, in Lymphocytes (PMID 36716864)
- withaferin A inhibits the reaction [Elements, Radioactive results in increased apoptotic process], in Lymphocytes (PMID 36716864)
- Elements, Radioactive results in increased cell death, in Lymphocytes (PMID 36716864)
- Elements, Radioactive results in increased cell death, in Bone Marrow (PMID 36716864)
- Tretinoin inhibits the reaction [withaferin A inhibits the reaction [Elements, Radioactive results in increased cell death]], in Lymphocytes (PMID 36716864)
- withaferin A inhibits the reaction [Elements, Radioactive results in increased cell death], in Lymphocytes (PMID 36716864)
- withaferin A inhibits the reaction [Elements, Radioactive results in increased cell death], in Bone Marrow (PMID 36716864)
- withaferin A inhibits the reaction [Elements, Radioactive results in decreased regulation of removal of superoxide radicals], in Lymphocytes (PMID 36716864)
